Pathway figure: Involvement of ZMYND8 and demethylases in the DDR and cancer
Paper: Double duty: ZMYND8 in the DNA damage response and cancer. Fade Gong, et al. Cell Cycle. 2018;17(4):414-420. PMC5927707, F2
Possible Homo sapiens genes, matched automatically to the figure's text: KDM5A, ZMYND8, KDM5C, GATAD2A, ME1

Caption: Involvement of ZMYND8 and demethylases in the DDR and cancer. (A) KDM5A-ZMYND8-NuRD pathway regulate transcription and promotes repair at DNA DSBs. (B) Enhancer RNA and oncogene transcriptional regulation by ZMYND8-KDM5C in breast cancer. (C) ZMYND8 cooperates with KDM5D to suppress transcription of metastasis genes in prostate cancer.
